Inhibition of cGAS-STING signaling following DeISGylation of STING1 by SARS-CoV-2 viral protein NSP3 (Human).
GO-CAM causal activity model. Organism: Homo sapiens, Severe acute respiratory syndrome coronavirus 2.

Steps, upstream to downstream:
1. double-stranded DNA binding, enabled by CGAS [direct assay: PMID 32911482, PMID 32912999]
   occurs in: cytosol [PMID 31544964]
   part of: cGAS/STING signaling pathway (part of antiviral innate immune response) [PMID 32911482, PMID 32912999]
   directly positively regulates (+) step 2 (CGAS molecular condensate scaffold activity) [direct assay: PMID 32911482, PMID 32912999]
2. molecular condensate scaffold activity, enabled by CGAS [direct assay: PMID 32911482, PMID 32912999]
   occurs in: cytosol [PMID 31544964]
   part of: cGAS/STING signaling pathway (part of antiviral innate immune response) [PMID 32911482, PMID 32912999]
   directly positively regulates (+) step 3 (CGAS 2',3'-cyclic GMP-AMP synthase activity) [direct assay: PMID 30842659, PMID 30842662]
3. 2',3'-cyclic GMP-AMP synthase activity, enabled by CGAS [direct assay: PMID 32911482, PMID 32912999]
   occurs in: cytosol [PMID 31544964]
   output: 2'-3'-cGAMP(2-) [PMID 32911482]
   part of: cGAS/STING signaling pathway (part of antiviral innate immune response) [PMID 32911482, PMID 32912999]
4. ISG15-specific peptidase activity, enabled by rep [direct assay: PMID 38652662]
   input: STING1 [PMID 38652662]
   part of: symbiont-mediated suppression of host cGAS-STING signal transduction [PMID 38652662]
   directly negatively regulates (-) step 5 (STING1 signaling adaptor activity) [direct assay: PMID 38652662]
5. signaling adaptor activity, enabled by STING1 [direct assay: PMID 25636800]
   input: IRF3 [PMID 25636800]; TBK1 [PMID 25636800]
   occurs in: endoplasmic reticulum-Golgi intermediate compartment membrane [PMID 32690950]
   part of: cGAS/STING signaling pathway (part of antiviral innate immune response) [PMID 25636800]
   small-molecule activator (+): 2'-3'-cGAMP(2-)

Gene products: CGAS, IRF3, STING1, TBK1, rep